A biosynthetic gene cluster
Organism: Streptomyces sp. SCSIO 03032 (NCBI taxon 2878388)
Biosynthetic class: PKS, Type I
Locus: KF874660.1. Evidence linking the locus to the compound: Knock-out studies; Enzymatic assays
Annotation: completeness complete, quality questionable.

Genes, in cluster order
- AHE80990.1: PieR. predicted role: regulatory
- AHE80991.1: PieA1. predicted role: biosynthetic; domain order PKS_AT - PKS_PP - PKS_KS(Modular-KS) - PKS_AT - PKS_DH - PKS_KR - ACP - PKS_Docking_Cterm
- AHE80992.1: PieA2. predicted role: biosynthetic; domain order PKS_KS(Modular-KS) - PKS_AT - PKS_KR - ACP - PKS_KS(Modular-KS) - PKS_AT - PKS_DH - PKS_KR - ACP - PKS_Docking_Cterm
- AHE80993.1: PieA3. predicted role: biosynthetic; domain order PKS_Docking_Nterm - PKS_KS(Modular-KS) - PKS_AT - PKS_DH - PKS_KR - PKS_PP - PKS_Docking_Cterm
- AHE80994.1: PieA4. predicted role: biosynthetic; domain order PKS_Docking_Nterm - PKS_KS(Modular-KS) - PKS_AT - PKS_DH - PKS_ER - PKS_KR - PKS_PP - PKS_Docking_Cterm
- AHE80995.1: PieA5. predicted role: biosynthetic; domain order PKS_KS(Modular-KS) - PKS_AT - PKS_DH - PKS_KR - PKS_PP - PKS_Docking_Cterm
- AHE80996.1: PieA6. predicted role: biosynthetic; domain order PKS_Docking_Nterm - PKS_KS(Modular-KS) - PKS_AT - PKS_PP - PKS_KS(Modular-KS) - PKS_AT - PKS_PP - Thioesterase
- AHE80997.1: PieB1
- AHE80998.1: PieC. domain order Polyketide_cyc2
- AHE80999.1: PieD. predicted role: biosynthetic, additional; domains GATase_7, Asn_synthase
- AHE81000.1: PieB2. predicted role: biosynthetic, additional; domain order oMT
- AHE81001.1: PieE. predicted role: biosynthetic, additional; domains Pyr_redox_2

Assembly line
Module 0 on AHE80991.1 (PKS modular): ketosynthase - acyltransferase - ACP
Module 1 on AHE80991.1 (PKS modular): ketosynthase - acyltransferase - ketoreductase - dehydratase - ACP
Module 2 on AHE80992.1 (PKS modular): ketosynthase - acyltransferase - ketoreductase - ACP
Module 3 on AHE80992.1 (PKS modular): ketosynthase - acyltransferase - ketoreductase - dehydratase - ACP
Module 4 on AHE80993.1 (PKS modular): ketosynthase - acyltransferase - ketoreductase - dehydratase - ACP
Module 5 on AHE80994.1 (PKS modular): ketosynthase - acyltransferase - ketoreductase - dehydratase - enoylreductase - ACP
Module 6 on AHE80995.1 (PKS modular): ketosynthase - acyltransferase - ketoreductase - dehydratase - ACP
Module 7 on AHE80996.1 (PKS modular): ketosynthase - acyltransferase - ACP
Module 8 on AHE80996.1 (PKS modular): ketosynthase - acyltransferase - ACP

References: PMID 24409990

This cluster makes piericidin A1 (MIBiG BGC0001169).

Compounds
- piericidin A1: C25H37NO4, 415.2723 Da; SMILES C/C=C(\C)/[C@@H]([C@H](C)/C=C(\C)/C=C/C/C(=C/CC1=C(C(=O)C(=C(N1)OC)OC)C)/C)O; bioactivity: antibacterial, cytotoxic, inhibitor; database ids pubchem:6437838